C1a-C2a:*-*:C1c-C2b; C1c-C2b:O1a-*:C1a+C5a-C2a+C5a
KEGG reaction class RC00818 (atom-type changes at the reaction centre, the different atoms and the matched atoms)

[Substrate-product pairs]
Lactoyl-CoA / Propenoyl-CoA

[Reactions]
Lactoyl-CoA <=> Propenoyl-CoA + H2O (R02963)

[Pathways]
Propanoate metabolism (rn00640)
Styrene degradation (rn00643)
Metabolic pathways (rn01100)
Microbial metabolism in diverse environments (rn01120)

[Orthologs]
lactoyl-CoA dehydratase subunit alpha [EC:4.2.1.54] (K20626)
lactoyl-CoA dehydratase subunit beta [EC:4.2.1.54] (K20627)
